1-deoxy-D-xylulose 5-phosphate biosynthesis in Mycobacterium leprae (strain Br4923)

Class: Metabolic intermediate biosynthesis

Sub-pathway: 1-deoxy-D-xylulose 5-phosphate from D-glyceraldehyde 3-phosphate and pyruvate
Step 1 of 1: 1-deoxy-D-xylulose-5-phosphate synthase, gene dxs (MLBr01038), UniProt B8ZQW9, EC 2.2.1.7
  D-glyceraldehyde 3-phosphate + pyruvate + H(+) = 1-deoxy-D-xylulose 5-phosphate + CO2 [RHEA:12605]
  Cofactors: Mg(2+), thiamine diphosphate
  Function: Catalyzes the acyloin condensation reaction between C atoms 2 and 3 of pyruvate and glyceraldehyde 3-phosphate to yield 1-deoxy-D-xylulose-5-phosphate (DXP).
  Evidence for the pathway: by sequence model
